CRTC (CREB regulated transcription coactivators)
Signalling relations curated in SPIKE. Organism: Homo sapiens.
This genes encodes members of the transducers of regulated cAMP response element-binding protein activity family of transcription coactivators. These proteins promote the transcription of genes targeted by the cAMP response element-binding protein, and therefore play an important role in many cellular processes. Under basal conditions the encoded protein is phosphorylated by AMP-activated protein kinase or the salt-inducible kinases and is sequestered in the cytoplasm. Upon activation by elevated cAMP or calcium, the encoded protein translocates to the nucleus and increases target gene expression.

- Family with members: CRTC1, CRTC2, CRTC3